Biotic and abiotic drivers in regulating the density of Meloidogyne incognita J2
Reusing waste biomass in crop protection—Calcinated oyster shell powder enhances rhizospheric microbial-mediated suppression of root-knot nematodes. Qipeng Jiang, et al. Front Microbiol. 2025;16(NA). PMC12414952, F6

Biotic and abiotic drivers in regulating the density of Meloidogyne incognita J2. (A, B) The structural equation model (SEM) showing the influences of the OS treatment, soil properties, and microbial profiles on J2. Red arrows represent significant positive pathways, and blue arrows represent significant negative pathways. The width of each arrow is proportional to the strength of the relationship, and numbers near the pathway represent the standardized path coefficients. Bootstrap-based p-values for path coefficients are indicated by ***p < 0.001, and *p < 0.05. Numbers on the rectangle represent the proportion of variance explained. χ2, chi-square; df, degrees of freedom, df = 9, p, probability level; RMSEA, root mean square error of approximation; CFI, comparative fit index. (C) Standardized total effects (direct and indirect effects) based on SEM. Soil refers to four soil properties [soil pH, the content of soil AvailK (available potassium), ExchCa (exchangeable calcium) and ExchMg (exchangeable magnesium)]. Microcommunity S and Microcommunity C refer to the average relative abundance of ASVs of the modules. J2: density of second-stage juveniles of M. incognita. Fungi richness refers to the Chao1 index of the fungal community based on all fungal ASVs. OS: treatment by oyster shell powder
